A biosynthetic gene cluster
Organism: Legionella pneumophila  (NCBI taxon 446)
Biosynthetic class: ribosomal, RiPP (RiPP type Microviridin; Precursor peptide has LahT150 cut site, but unable to be cleaved.; precursor peptide WP_161520682.1, core MHHHHHHAMKQYNRILAYKKSIELSLEHLLEISGGSSKATVNRTQKLTNVYPSGNDFEFDQVWD)
Locus: NZ_CP021272.1, positions 3394561-3395671. Evidence linking the locus to the compound: Heterologous expression [doi:10.1038/s41467-022-33890-w]
Locus: NZ_CP021272.1, positions 3394183-3394354. Evidence linking the locus to the compound: Heterologous expression [doi:10.1038/s41467-022-33890-w]
Annotation: completeness complete, quality medium, entry retired (validation failed).

Annotated genes
- WP_161520682.1: precursor

References: doi:10.1038/s41467-022-33890-w

This cluster makes Gra-7B (MIBiG BGC0002896).

Compounds
- Gra-7B: C332H501N97O95S2, 7430.6000 Da; class Macrocyclic; moieties Graspetide linkages; structure evidence: Mass spectrometry [doi:10.1038/s41467-022-33890-w]